Enzyme: L-olivosyl-oleandolide 3-O-methyltransferase
EC 2.1.1.239
Class: Transferases > Transferring one-carbon groups > Methyltransferases
Systematic name: S-adenosyl-L-methionine:L-olivosyl-oleandolide B 3-O-methyltransferase
Also called: OleY

Reaction:
  S-adenosyl-L-methionine + L-olivosyl-oleandolide = S-adenosyl-L-homocysteine + L-oleandrosyl-oleandolide

Reactions in KEGG:
  L-Olivosyl-oleandolide + S-Adenosyl-L-methionine <=> L-Oleandrosyl-oleandolide + S-Adenosyl-L-homocysteine (R06456)

Substrates:
  S-adenosyl-L-methionine; L-olivosyl-oleandolide

Products:
  S-adenosyl-L-homocysteine; L-oleandrosyl-oleandolide

Pathways:
  Biosynthesis of 12-, 14- and 16-membered macrolides (map00522)
  Metabolic pathways (map01100)
  Biosynthesis of secondary metabolites (map01110)

Comment:
  The enzyme is involved in the biosynthesis of the macrolide antibiotic oleandomycin in Streptomyces antibioticus. It can also act on other monoglycosylated macrolactones, including L-rhamnosyl-erythronolide B and L-mycarosyl-erythronolide B.

Orthologs:
  L-olivosyl-oleandolide 3-O-methyltransferase (oleY, K13320)

History:
  EC 2.1.1.239 created 2012

References:
  Rodriguez L et al. Functional analysis of OleY L-oleandrosyl 3-O-methyltransferase of the oleandomycin biosynthetic pathway in Streptomyces antibioticus. J Bacteriol 183:5358-63 (2001) PMID:11514520
